# Aldol addition (or reverse): reactions of human microbiome metabolites

Source: MiMeDB, the Microbial Metabolites Database

## Reactions (main precursor => main product)
Fructose 1,6-bisphosphate => D-Glyceraldehyde 3-phosphate; enzyme: Fructose-bisphosphate aldolase class 1; found in 1 microbe, among them Escherichia coli; source PathBank
5-dehydro-4-deoxy-D-glucarate(2‚àí) => Tartronate semialdehyde; enzyme: 5-keto-4-deoxy-D-glucarate aldolase; found in 1 microbe, among them Escherichia coli; source PathBank
Phosphoenolpyruvic acid => 3-deoxy-D-arabino-heptulosonate-7-phosphate; enzyme: Phospho-2-dehydro-3-deoxyheptonate aldolase, Trp-sensitive; found in 1 microbe, among them Escherichia coli; source PathBank
D-Glyceraldehyde 3-phosphate => Fructose 1,6-bisphosphate; enzyme: Fructose-bisphosphate aldolase class 1; found in 1 microbe, among them Escherichia coli; source PathBank
2-Dehydro-3-deoxy-D-galactonate 6-phosphate => D-Glyceraldehyde 3-phosphate; enzyme: 2-dehydro-3-deoxy-6-phosphogalactonate aldolase; found in 1 microbe, among them Escherichia coli; source PathBank
D-Tagatose 1,6-bisphosphate => D-Glyceraldehyde 3-phosphate; enzyme: D-tagatose-1,6-bisphosphate aldolase subunit KbaY; found in 1 microbe, among them Escherichia coli; source PathBank
L-Rhamnulose 1-phosphate => Lactaldehyde; enzyme: Rhamnulose-1-phosphate aldolase; found in 1 microbe, among them Escherichia coli; source PathBank
L-Fuculose 1-phosphate => Lactaldehyde; enzyme: L-fuculose phosphate aldolase; found in 1 microbe; source PathBank
Phosphoenolpyruvic acid => 3-Deoxy-D-manno-octulosonate 8-phosphate; enzyme: 2-dehydro-3-deoxyphosphooctonate aldolase; found in 1 microbe, among them Escherichia coli; source PathBank
2-Keto-3-deoxy-6-phosphogluconic acid => D-Glyceraldehyde 3-phosphate; enzyme: KHG/KDPG aldolase; found in 1 microbe, among them Escherichia coli; source PathBank
D-Sedoheptulose 7-phosphate => D-Erythrose 4-phosphate; enzyme: Transaldolase A; found in 1 microbe, among them Escherichia coli; source PathBank
7,8-Dihydroneopterin => Glycolaldehyde; enzyme: Dihydroneopterin aldolase; found in 1 microbe, among them Escherichia coli; source PathBank
4-Hydroxy-2-oxopentanoate => Acetaldehyde; enzyme: 4-hydroxy-2-oxovalerate aldolase; found in 1 microbe, among them Escherichia coli; source PathBank
D-Ribulose-1-phosphate => Glycolaldehyde; enzyme: L-fuculose phosphate aldolase; found in 1 microbe, among them Escherichia coli; source PathBank
Deoxyribose 5-phosphate => Acetaldehyde; enzyme: Deoxyribose-phosphate aldolase; found in 1 microbe; source PathBank
Sedoheptulose 1,7-bisphosphate => D-Erythrose 4-phosphate; enzyme: Fructose-bisphosphate aldolase class 2; found in 1 microbe, among them Escherichia coli; source PathBank
L-Threonine => Glycine; enzyme: Low specificity L-threonine aldolase; found in 1 microbe; source PathBank
D-Sedoheptulose 7-phosphate => D-Erythrose 4-phosphate; enzyme: Transaldolase; found in 1 microbe; source PathBank
Deoxyribose 5-phosphate => Acetaldehyde; enzyme: Deoxyribose-phosphate aldolase; found in 334 microbes, among them Pyrobaculum islandicum, Pyrobaculum arsenaticum, Halobacterium salinarum, Thermoproteus neutrophilus, Aciduliprofundum boonei, Halorubrum lacusprofundi, Thermococcus gammatolerans, Methanothermobacter thermautotrophicus, Methanocella arvoryzae, Haloquadratum walsbyi, Natronomonas pharaonis, Haloarcula marismortui, Thermococcus kodakarensis, Pyrobaculum aerophilum, Thermoplasma volcanium, Thermoplasma acidophilum, Aeropyrum pernix, Listeria welshimeri, Burkholderia cenocepacia, Aeromonas hydrophila, Shewanella sp. ANA-3, Mycobacterium ulcerans, Clostridium novyi, Mycobacterium avium, Escherichia coli, Yersinia enterocolitica, Mycobacterium bovis, Shewanella sp. W3-18-1, Shewanella amazonensis, Streptococcus pyogenes, Lactococcus lactis, Streptococcus salivarius, Shewanella baltica, Actinobacillus pleuropneumoniae, Shewanella loihica, thermodenitrificans, Aeromonas salmonicida, Yersinia pestis, Streptococcus suis, Enterobacter sp. 638, Caldicellulosiruptor saccharolyticus, Shewanella putrefaciens, Vibrio cholerae, Clostridium botulinum, Thermotoga petrophila, Clostridium kluyveri, Mycobacterium tuberculosis, Haemophilus influenzae, Klebsiella pneumoniae, Sinorhizobium medicae, Actinobacillus succinogenes, pseudotuberculosis, Bacillus cytotoxicus, Cronobacter sakazakii, Vibrio campbellii, amyloliquefaciens, Streptococcus gordonii, Bacillus pumilus, Shewanella sediminis, Serratia proteamaculans, Shewanella pealeana, Alkaliphilus oremlandii, Acholeplasma laidlawii, Bacillus weihenstephanensis, Microcystis aeruginosa, Thermoanaerobacter sp. X514, Thermoanaerobacter pseudethanolicus, Finegoldia magna, Shewanella halifaxensis, Haemophilus somnus, Ureaplasma parvum, Lysinibacillus sphaericus, Streptococcus pneumoniae, Shewanella woodyi, Thermotoga sp. RQ2, Cyanothece sp. ATCC 51142, Synechococcus sp. PCC 7002, Exiguobacterium sibiricum, Natranaerobius thermophilus, Kocuria rhizophila, Mycobacterium marinum, Elusimicrobium minutum, Treponema pallidum, Shigella boydii, tasmaniensis, Mycoplasma arthritidis, Proteus mirabilis, Salmonella enterica, Streptococcus equi, Vibrio fischeri, Coprothermobacter proteolyticus, Ureaplasma urealyticum, Aliivibrio salmonicida, Bacillus cereus, Cyanothece sp. PCC 7424, Escherichia fergusonii, Vibrio splendidus, Shewanella piezotolerans, Listeria monocytogenes, Dictyoglomus turgidum, Haemophilus parasuis, Desulfitobacterium hafniense, Cyanothece sp. PCC 7425, Mycobacterium leprae, Staphylococcus carnosus, Streptococcus uberis, Macrococcus caseolyticus, Brevibacillus brevis, Rhodococcus erythropolis, Bacillus anthracis, Corynebacterium aurimucosum, Exiguobacterium sp. AT1b, Eubacterium eligens ATCC 27750; source RHEA
D-Threonine => Acetaldehyde; enzyme: D-threonine aldolase; found in 1 microbe, among them Arthrobacter sp.; source RHEA